Ligand: Ppy
Organism: Mus musculus
Protein name: Pancreatic polypeptide prohormone

Receptors in cell-cell communication lists:
1. Npy2r (Neuropeptide Y receptor type 2): listed by Cain 2020, CellChatDB v2, CellTalkDB, ConnectomeDB2025, LIANA mouse consensus, NicheNet v1, OmniPath ligrecextra, Skelly 2018; NPY signalling; secreted signaling; KEGG: mmu04080; inferred from the human pair; predicted; PMID 15966750
2. Npy4r (Neuropeptide Y receptor type 4): listed by Baccin 2020, Cain 2020, CellChatDB v2, ConnectomeDB2025, NicheNet v1, OmniPath ligrecextra, Skelly 2018, Yuzwa 2016; NPY signalling; secreted signaling; KEGG: mmu04080; inferred from the human pair; stimulation; secreted ligand; curators' verdict: not expressed; PMID 16807358, 7592911, 8643460, 7493937, 18767100, 35507650
3. Npy5r (Neuropeptide Y receptor type 5): listed by Baccin 2020, Cain 2020, CellChatDB v2, ConnectomeDB2025, LIANA mouse consensus, NicheNet v1, OmniPath ligrecextra, Skelly 2018; NPY signalling; secreted signaling; KEGG: mmu04080; inferred from the human pair; stimulation; secreted ligand; curators' verdict: not expressed; PMID 8824284
4. Npy1r (Neuropeptide Y receptor type 1): listed by Cain 2020, CellChatDB v2, ConnectomeDB2025, LIANA mouse consensus, NicheNet v1, OmniPath ligrecextra, Skelly 2018; NPY signalling; secreted signaling; KEGG: mmu04080; inferred from the human pair; PMID 15966750
5. Adra2a (Alpha-2A adrenergic receptor): listed by LIANA mouse consensus, NicheNet v1, OmniPath ligrecextra; predicted; PMID 32196115
6. Gpr83 (G protein-coupled receptor 83): listed by CellChatDB v2, LIANA mouse consensus, OmniPath ligrecextra; NPY signalling; secreted signaling; KEGG: mmu04080
7. Mtnr1a (Melatonin receptor type 1A): listed by LIANA mouse consensus, NicheNet v1, OmniPath ligrecextra; predicted; PMID 32196115
8. Grm7 (Metabotropic glutamate receptor 7): listed by LIANA mouse consensus, NicheNet v1; predicted
9. Ackr3 (Atypical chemokine receptor 3): listed by NicheNet v1; predicted
10. Adora1 (Adenosine receptor A1): listed by NicheNet v1; predicted
11. Adora3 (Adenosine receptor A3): listed by NicheNet v1; predicted
12. Adra2b (Alpha-2B adrenergic receptor): listed by NicheNet v1; predicted
13. Adra2c (Alpha-2C adrenergic receptor): listed by NicheNet v1; predicted
14. Agtr2 (Type-2 angiotensin II receptor): listed by NicheNet v1; predicted
15. Aplnr (Apelin receptor): listed by NicheNet v1; predicted
16. Bdkrb1 (B1 bradykinin receptor): listed by NicheNet v1; predicted
17. Bdkrb2 (B2 bradykinin receptor): listed by NicheNet v1; predicted
18. C3ar1 (C3a anaphylatoxin chemotactic receptor): listed by NicheNet v1; predicted
19. C5ar1 (C5a anaphylatoxin chemotactic receptor 1): listed by NicheNet v1; predicted
20. Casr (Extracellular calcium-sensing receptor): listed by NicheNet v1; predicted
21. Ccr1 (C-C chemokine receptor type 1): listed by NicheNet v1; predicted
22. Ccr10 (C-C chemokine receptor type 10): listed by NicheNet v1; predicted
23. Ccr2 (C-C chemokine receptor type 2): listed by NicheNet v1; predicted
24. Ccr3 (Probable C-C chemokine receptor type 3): listed by NicheNet v1; predicted
25. Ccr4 (C-C chemokine receptor type 4): listed by NicheNet v1; predicted
26. Ccr5 (C-C chemokine receptor type 5): listed by NicheNet v1; predicted
27. Ccr6 (C-C chemokine receptor type 6): listed by NicheNet v1; predicted
28. Ccr7 (C-C chemokine receptor type 7): listed by NicheNet v1; predicted
29. Ccr8 (C-C chemokine receptor type 8): listed by NicheNet v1; predicted
30. Ccr9 (C-C chemokine receptor type 9): listed by NicheNet v1; predicted
31. Chrm2 (Muscarinic acetylcholine receptor M2): listed by NicheNet v1; predicted
32. Chrm4 (Muscarinic acetylcholine receptor M4): listed by NicheNet v1; predicted
33. Cnr1 (Cannabinoid receptor 1): listed by NicheNet v1; predicted
34. Cnr2 (Cannabinoid receptor 2): listed by NicheNet v1; predicted
35. Cxcr1 (C-X-C chemokine receptor type 1): listed by NicheNet v1; predicted
36. Cxcr2 (C-X-C chemokine receptor type 2): listed by NicheNet v1; predicted
37. Cxcr3 (C-X-C chemokine receptor type 3): listed by NicheNet v1; predicted
38. Cxcr4 (C-X-C chemokine receptor type 4): listed by NicheNet v1; predicted
39. Cxcr5 (C-X-C chemokine receptor type 5): listed by NicheNet v1; predicted
40. Cxcr6 (C-X-C chemokine receptor type 6): listed by NicheNet v1; predicted
41. Drd2 (Dopamine receptor D2): listed by NicheNet v1; predicted
42. Drd3 (Dopamine receptor D3): listed by NicheNet v1; predicted
43. Drd4 (Dopamine receptor D4): listed by NicheNet v1; predicted
44. Fpr1 (N-formyl peptide receptor 1): listed by NicheNet v1; predicted
45. Fpr2 (Formyl peptide receptor 2): listed by NicheNet v1; predicted
46. G5E8D5: listed by OmniPath ligrecextra; PMID 32196115
47. Gabbr1 (Gamma-aminobutyric acid type B receptor subunit 1): listed by NicheNet v1; predicted
48. Gabbr2 (Gamma-aminobutyric acid type B receptor subunit 2): listed by NicheNet v1; predicted
49. Galr1 (Galanin receptor type 1): listed by NicheNet v1; predicted
50. Galr2 (Galanin receptor type 2): listed by NicheNet v1; predicted
51. Galr3 (Galanin receptor type 3): listed by NicheNet v1; predicted
52. Gper1 (G protein-coupled estrogen receptor 1): listed by NicheNet v1; predicted
53. Gpr17 (Uracil nucleotide/cysteinyl leukotriene receptor): listed by NicheNet v1; predicted
54. Gpr18 (N-arachidonyl glycine receptor): listed by NicheNet v1; predicted
55. Gpr55 (G protein-coupled receptor 55): listed by NicheNet v1; predicted
56. Grm2 (Metabotropic glutamate receptor 2): listed by NicheNet v1; predicted
57. Grm3 (Metabotropic glutamate receptor 3): listed by NicheNet v1; predicted
58. Grm4 (Metabotropic glutamate receptor 4): listed by NicheNet v1; predicted
59. Grm6 (Metabotropic glutamate receptor 6): listed by NicheNet v1; predicted
60. Grm8 (Metabotropic glutamate receptor 8): listed by NicheNet v1; predicted
61. Hcar1 (Hydroxycarboxylic acid receptor 1): listed by NicheNet v1; predicted
62. Hcar2 (Hydroxycarboxylic acid receptor 2): listed by NicheNet v1; predicted
63. Hrh3 (Histamine H3 receptor): listed by NicheNet v1; predicted
64. Hrh4 (Histamine H4 receptor): listed by NicheNet v1; predicted
65. Htr1a (5-hydroxytryptamine receptor 1A): listed by NicheNet v1; predicted
66. Htr1b (5-hydroxytryptamine receptor 1B): listed by NicheNet v1; predicted
67. Htr1d (5-hydroxytryptamine receptor 1D): listed by NicheNet v1; predicted
68. Htr1f (5-hydroxytryptamine receptor 1F): listed by NicheNet v1; predicted
69. Htr5a (5-hydroxytryptamine receptor 5A): listed by NicheNet v1; predicted
70. Lpar1 (Lysophosphatidic acid receptor 1): listed by NicheNet v1; predicted
71. Lpar2 (Lysophosphatidic acid receptor 2): listed by NicheNet v1; predicted
72. Lpar3 (Lysophosphatidic acid receptor 3): listed by NicheNet v1; predicted
73. Lpar5 (Lysophosphatidic acid receptor 5): listed by NicheNet v1; predicted
74. Mchr1 (Melanin-concentrating hormone receptor 1): listed by NicheNet v1; predicted
75. Mtnr1b (Melatonin receptor type 1B): listed by NicheNet v1; predicted
76. Nmur1 (Neuromedin-U receptor 1): listed by NicheNet v1; predicted
77. Nmur2 (Neuromedin-U receptor 2): listed by NicheNet v1; predicted
78. Npbwr1 (Neuropeptides B/W receptor type 1): listed by NicheNet v1; predicted
79. Npffr1: listed by NicheNet v1
80. Npffr2 (Neuropeptide FF receptor 2): listed by NicheNet v1
81. Npy6r (Neuropeptide Y receptor type 6): listed by CellChatDB v2; NPY signalling; secreted signaling; KEGG: mmu04080
82. Oprd1 (Delta-type opioid receptor): listed by NicheNet v1; predicted
83. Oprk1 (Kappa-type opioid receptor): listed by NicheNet v1; predicted
84. Oprl1 (Nociceptin receptor): listed by NicheNet v1; predicted
85. Oprm1 (Mu-type opioid receptor): listed by NicheNet v1; predicted
86. Oxgr1 (2-oxoglutarate receptor 1): listed by NicheNet v1; predicted
87. P2ry12 (P2Y purinoceptor 12): listed by NicheNet v1; predicted
88. P2ry13 (P2Y purinoceptor 13): listed by NicheNet v1; predicted
89. P2ry14 (P2Y purinoceptor 14): listed by NicheNet v1; predicted
90. P2ry4 (P2Y purinoceptor 4): listed by NicheNet v1; predicted
91. Pgr15l: listed by CellChatDB v2; NPY signalling; secreted signaling; KEGG: mmu04080
92. Ptgdr2 (Prostaglandin D2 receptor 2): listed by NicheNet v1; predicted
93. Ptger3 (Prostaglandin E2 receptor EP3 subtype): listed by NicheNet v1; predicted
94. Rxfp3 (Relaxin-3 receptor 1): listed by NicheNet v1; predicted
95. Rxfp4 (Relaxin-3 receptor 2): listed by NicheNet v1; predicted
96. S1pr1 (Sphingosine 1-phosphate receptor 1): listed by NicheNet v1; predicted
97. S1pr2 (Sphingosine 1-phosphate receptor 2): listed by NicheNet v1; predicted
98. S1pr3 (Sphingosine 1-phosphate receptor 3): listed by NicheNet v1; predicted
99. S1pr4 (Sphingosine 1-phosphate receptor 4): listed by NicheNet v1; predicted
100. S1pr5 (Sphingosine 1-phosphate receptor 5): listed by NicheNet v1; predicted
101. Sstr1 (Somatostatin receptor type 1): listed by NicheNet v1; predicted
102. Sstr2 (Somatostatin receptor type 2): listed by NicheNet v1; predicted
103. Sstr3 (Somatostatin receptor type 3): listed by NicheNet v1; predicted
104. Sstr4 (Somatostatin receptor type 4): listed by NicheNet v1; predicted
105. Sstr5 (Somatostatin receptor type 5): listed by NicheNet v1; predicted
106. Sucnr1 (Succinate receptor 1): listed by NicheNet v1; predicted
107. Tas2r108: listed by NicheNet v1; predicted
108. Tas2r114 (Taste receptor type 2 member 114): listed by NicheNet v1; predicted
109. Tas2r118: listed by NicheNet v1; predicted
110. Tas2r119 (Taste receptor type 2 member 119): listed by NicheNet v1; predicted
111. Tas2r120 (Taste receptor type 2 member 120): listed by NicheNet v1; predicted
112. Tas2r121: listed by NicheNet v1; predicted
113. Tas2r126: listed by NicheNet v1; predicted
114. Tas2r130: listed by NicheNet v1; predicted
115. Tas2r135 (Taste receptor type 2 member 135): listed by NicheNet v1; predicted
116. Tas2r136 (Taste receptor type 2 member 136): listed by NicheNet v1; predicted
117. Tas2r137: listed by NicheNet v1; predicted
118. Tas2r138: listed by NicheNet v1; predicted
119. Tas2r139: listed by NicheNet v1; predicted
120. Tas2r140 (Taste receptor type 2 member 140): listed by NicheNet v1; predicted
121. Tas2r144: listed by NicheNet v1; predicted